ESRRG (estrogen related receptor gamma)
Homo sapiens, TRRUST v2

Content: regulatory links found by sentence-based text mining and checked by hand

Activated targets (1):
- NR0B1 (nuclear receptor subfamily 0 group B member 1): PMID 16314306
